Pathway figure: Dt results of ‘Crohn’s disease’
Paper: Numerical analyses of intestinal microbiota by data mining. Toshio Kobayashi, et al. J Clin Biochem Nutr. 2018 Mar;62(2):124-131. PMC5874238, F2

Caption: Dt results of ‘Crohn’s disease’. HhaI 93-bp OTU and MspI 208-bp OTU are abbreviated as Hh93 and M208. The cut-off values are also calculated by Gini-coefficient. The details of the decision tree and the pathway indicate the species and quantities of OTUs. Reprinted with permission from Ref ().
